fenamiphos
Danio rerio, Comparative Toxicogenomics Database, MeSH C002698

Interactions in context:
- fenamiphos inhibits the reaction [[6-fluorotestosterone co-treated with Norgestrel] binds to and results in increased activity of AR protein] (PMID 33049310)
- fenamiphos binds to and results in increased activity of ESR1 protein (PMID 33049310)
- fenamiphos binds to and results in increased activity of ESR2A protein (PMID 33049310)
- fenamiphos binds to and results in increased activity of ESR2B protein (PMID 33049310)
- fenamiphos binds to and results in increased activity of PPARG protein (PMID 33049310)
- fenamiphos binds to and results in increased activity of THRB protein (PMID 33049310)
